Pathway: dTTP biosynthesis
Organism: Methanosarcina acetivorans (strain ATCC 35395 / DSM 2834 / JCM 12185 / C2A)

Class: Pyrimidine metabolism

Member: Putative thymidylate synthase, gene thyA (MA_4543), UniProt Q8THH4, EC 2.1.1.-
  Location: Cytoplasm
  Function: May catalyze the biosynthesis of dTMP using an unknown cosubstrate.
  Evidence for the pathway: by sequence model
